# Prednisolone
KEGG drug group DG00093

Class
Anti-inflammatory
DG01955  Corticosteroid
DG02068  Glucocorticoid

Members
D00472  Prednisolone (JP19/USP/INN)  <JP/US>
D00980  Prednisolone acetate (JP19/USP/INN)  <JP/US>
D00981  Prednisolone sodium phosphate (JP19/USP)  <US>
D00982  Prednisolone tebutate (JAN/USP)
D01239  Prednisolone sodium succinate (JP19/USP)  <JP>
D01998  Prednisolone farnesylate (JAN)
D02156  Prednisolone hemisuccinate (USP); Prednisolone succinate (JP19)
D03301  Prednisolone valerate acetate (JAN)  <JP>
D08412  Prednisolone pivalate
D08413  Prednisolone sodium metazoate (USAN)
D08414  Prednisolone 21-(sodium tetrahydrophthalate)
D08415  Prednisolone steaglate (BAN)

Comment
ATC code: A01AC04 A07EA01 C05AA04 D07AA03 D07XA02 H02AB06 R01AD02 S01BA04 S01CB02 S02BA03 S03BA02
